MNXR118880: reaction in the MetaNetX namespace

Reaction: an ecdysteroid 22-phosphate + H(+) + ADP = ATP + an ecdysteroid
Mass and charge balanced.
Compounds:
- an ecdysteroid 22-phosphate (MNXM148063; metacycM:Ecdysteroids-22P), C23H32O7P*3, charge -2, SMILES [*]CC[C@@H](OP(=O)([O-])[O-])[C@@H]([*])[C@H]1CC[C@@]2(O)C3=CC(=O)[C@@H]4C[C@@H](O)[C@@H]([*])C[C@]4(C)[C@H]3CC[C@]12C
- H(+) (MNXM1; mnx:PROTON), H, charge 1, SMILES [H+]
- ADP (MNXM40333; chebi:456216), C10H12N5O10P2, charge -3, SMILES NC1=NC=NC2=C1N=CN2[C@@H]1O[C@H](COP(=O)([O-])OP(=O)([O-])[O-])[C@@H](O)[C@H]1O
- ATP (MNXM3; chebi:30616), C10H12N5O13P3, charge -4, SMILES NC1=NC=NC2=C1N=CN2[C@@H]1O[C@H](COP(=O)([O-])OP(=O)([O-])OP(=O)([O-])[O-])[C@@H](O)[C@H]1O
- an ecdysteroid (MNXM51782; metacycM:Ecdysteroids), C23H33O4*3, charge 0, SMILES [*]CC[C@@H](O)[C@@H]([*])[C@H]1CC[C@@]2(O)C3=CC(=O)[C@@H]4C[C@@H](O)[C@@H]([*])C[C@]4(C)[C@H]3CC[C@]12C
EC numbers: 2.7.1

The same reaction in each source database:
- MetaCyc RXN-14733: an ecdysteroid + ATP => an ecdysteroid 22-phosphate + ADP + H+
